nedd4a (ZFIN:ZDB-GENE-051005-2)
Organism: Danio rerio
Type: Gene Ontology causal activity model

Annotated activities:
- nedd4a acts causally upstream of or within negative regulation of Notch signaling pathway [PMID 26358189]
- nedd4a acts causally upstream of or within endothelial to hematopoietic transition [PMID 26358189]